Reaction: sn-glycero-3-phospho-(1'-rac-glycerol) + dodecanoate = 2-Acyl-sn-glycero-3-phosphoglycerol (n-C12:0) + H2O
Not balanced or not checked.
Compounds:
- sn-glycero-3-phospho-(1'-rac-glycerol) (MNXM1106891; chebi:84515), C6H14O8P, charge -1, SMILES O=P([O-])(OCC(O)CO)OC[C@H](O)CO
- dodecanoate (MNXM402; chebi:18262), C12H23O2, charge -1, SMILES CCCCCCCCCCCC(=O)[O-]
- 2-Acyl-sn-glycero-3-phosphoglycerol (n-C12:0) (MNXM3450; biggM:2agpg120)
- H2O (WATER; mnx:WATER), H2O, charge 0, SMILES [H]O[H]

The same reaction in each source database:
- BiGG: Dodecanoate (n-C12:0) + Glycerophosphoglycerol + H+ = 2-Acyl-sn-glycero-3-phosphoglycerol (n-C12:0) + H2O H2O

Names: Lysophospholipase L2 (2-acylglycerophosphoglycerol, n-C12:0)

Source identifiers: BiGG LPLIPAL2G120
MetaNetX MNXR101190
